KLHL3 (Homo sapiens): relations recorded in Comparative Toxicogenomics Database
Pathway Commons computed the links between genes from records about chemicals. Many just mean that two genes share a chemical or a treatment in the cited papers.

KLHL3 is affected by 2-palmitoylglycerol [PMID 37199045]; 4,4'-sulfonyldiphenol [PMID 30616060]; CGP 52608 [PMID 28238834]; N(alpha)-methyl-L-tryptophan [PMID 31054353]; aflatoxin B1 [PMID 22100608]; aristolochic acid A [PMID 33212167]; arsenite(3-) [PMID 23974009]; atrazine [PMID 22378314, 31315571]; benzo[a]pyrene [PMID 27901495]; bis(2-ethylhexyl) phthalate [PMID 31163220]; butanal [PMID 26079696]; cannabidiol [PMID 33244087]; doxorubicin [PMID 29803840]; methyl methanesulfonate [PMID 23649840]; ochratoxin A [PMID 30559759]; pentanal [PMID 26079696]; sodium arsenite [PMID 34032870, 37682722]; sunitinib [PMID 31533062]; temozolomide [PMID 31758290]; thimerosal [PMID 27188386]; valproic acid [PMID 23179753, 25979313, 28001369, 29427782].
KLHL3 is in a complex with RORA.